Reaction class: S1a-S2a:*-C4a:C1b-C1b
KEGG reaction class RC00167 (atom-type changes at the reaction centre, the different atoms and the matched atoms)

[Substrate-product pairs]
CoA / Formyl-CoA
Glutathione / S-Formylglutathione
Mycothiol / S-Formylmycothiol

[Reactions]
Formyl-CoA + H2O <=> CoA + Formate (R00521)
S-Formylglutathione + H2O <=> Formate + Glutathione (R00527)
Formaldehyde + Mycothiol + NAD+ <=> S-Formylmycothiol + NADH + H+ (R05307)

[Orthologs]
S-formylglutathione hydrolase [EC:3.1.2.12] (K01070)
